OR7D4 (olfactory receptor, family 7, subfamily D, member 4)
Signalling relations curated in SPIKE. Organism: Homo sapiens.

- Member of: Olfactory receptors-F7 (family)